Atrazine (part 2 of 3)
Rattus norvegicus, Comparative Toxicogenomics Database, MeSH D001280

- Gpt (PMID 36282381)
- Hmox1 (PMID 24863870)

Atrazine results in decreased activity of protein:
- Cat (PMID 21726175)
- Cyp2c11 (PMID 9711812)
- G6pd (PMID 20136348)
- HSD3B4 (PMID 36470526)
- Sod1 (PMID 36181348)

Atrazine affects the expression of protein:
- Bcl2l1 (PMID 26075868)
- Cyp19a1 (PMID 22285353)
- Lhb (PMID 23847262)
- Nfe2l2 (PMID 34624533)

Atrazine results in decreased phosphorylation of protein:
- Mapk1, Mapk3 (PMID 30580161)
- Creb1 (PMID 30065202)

Atrazine affects the activity of protein:
- Adra2a, Drd2 (PMID 11071396)

Atrazine binds to protein:
- Adra2a (PMID 11071396)
- Ghrhr (PMID 20529762)

Atrazine results in decreased secretion of protein:
- Gnrh1 (PMID 23197165)
- Lhb (PMID 10696778)

Atrazine affects the methylation of:
- Palm2akap2 (PMID 28931070)

Atrazine results in increased secretion of protein modified form:
- Pomc (PMID 19690231)

Atrazine affects the localization of protein:
- Tp53 (PMID 9486943)

Interactions in context:
- Quercetin inhibits the reaction [Atrazine results in increased expression of AR mRNA] (PMID 22372587)
- Quercetin promotes the reaction [Atrazine results in increased expression of AR mRNA] (PMID 23200735)
- [Atrazine inhibits the reaction [FSHB protein results in increased expression of LHCGR mRNA]] inhibits the reaction [CGA protein results in increased expression of AREG mRNA] (PMID 23583632)
- U 0126 inhibits the reaction [[Atrazine inhibits the reaction [FSHB protein results in increased expression of LHCGR mRNA]] inhibits the reaction [CGA protein results in increased expression of AREG mRNA]] (PMID 23583632)
- Carnitine inhibits the reaction [Atrazine results in increased expression of BAX mRNA] (PMID 36282381)
- kolaviron inhibits the reaction [Atrazine affects the expression of BAX] (PMID 21726175)
- Carnitine inhibits the reaction [Atrazine results in decreased expression of BCL2 mRNA] (PMID 36282381)
- kolaviron inhibits the reaction [Atrazine affects the expression of BCL2] (PMID 21726175)
- Carnitine inhibits the reaction [Atrazine results in increased expression of CASP3 mRNA] (PMID 36282381)
- Curcumin inhibits the reaction [Atrazine results in increased expression of CASP3 protein] (PMID 24863870)
- kolaviron inhibits the reaction [Atrazine affects the expression of CASP3] (PMID 21726175)
- kolaviron inhibits the reaction [Atrazine results in increased activity of CASP3 protein] (PMID 21726175)
- Lycopene inhibits the reaction [Atrazine results in increased expression of CASP3 mRNA] (PMID 27102619)
- kolaviron inhibits the reaction [Atrazine affects the expression of CASP9] (PMID 21726175)
- [Atrazine co-treated with Glyphosate] results in decreased activity of CAT protein (PMID 25403740)
- kolaviron inhibits the reaction [Atrazine results in decreased activity of CAT protein] (PMID 21726175)
- Lycopene inhibits the reaction [Atrazine results in decreased activity of CAT protein] (PMID 27102619)
- Vitamin E inhibits the reaction [Atrazine results in increased activity of CAT protein] (PMID 20136348)
- Atrazine inhibits the reaction [FSHB protein results in increased expression of CCND2 mRNA] (PMID 25253736)
- [Atrazine co-treated with Colforsin] results in increased expression of CEBPB protein (PMID 25253736)
- Atrazine promotes the reaction [FSHB protein results in increased expression of CEBPB protein] (PMID 25253736)
- [Atrazine inhibits the reaction [FSHB protein results in increased expression of LHCGR mRNA]] inhibits the reaction [CGA protein results in increased expression of EREG mRNA] (PMID 23583632)
- [Atrazine inhibits the reaction [FSHB protein results in increased expression of LHCGR mRNA]] inhibits the reaction [CGA protein results in increased expression of PGR mRNA] (PMID 23583632)
- bisindolylmaleimide I inhibits the reaction [[CGA protein co-treated with Atrazine] results in increased expression of STAR mRNA] (PMID 27554787)
- [CGA protein affects the susceptibility to Atrazine] which results in increased expression of SCARB1 mRNA (PMID 27554787)
- [CGA protein affects the susceptibility to Atrazine] which results in increased expression of STAR mRNA (PMID 27554787)
- [CGA protein co-treated with Atrazine] results in increased expression of STAR mRNA (PMID 27554787)
- [Egtazic Acid co-treated with 1,2-bis(2-aminophenoxy)ethane N,N,N',N'-tetraacetic acid acetoxymethyl ester] inhibits the reaction [[CGA protein co-treated with Atrazine] results in increased expression of STAR mRNA] (PMID 27554787)
- U 0126 inhibits the reaction [[Atrazine inhibits the reaction [FSHB protein results in increased expression of LHCGR mRNA]] inhibits the reaction [CGA protein results in increased expression of EREG mRNA]] (PMID 23583632)
- U 0126 inhibits the reaction [[Atrazine inhibits the reaction [FSHB protein results in increased expression of LHCGR mRNA]] inhibits the reaction [CGA protein results in increased expression of PGR mRNA]] (PMID 23583632)
- Atrazine promotes the reaction [FSHB protein results in increased expression of CREB1 protein modified form] (PMID 25253736)
- Atrazine results in decreased expression of and results in decreased phosphorylation of CREB1 protein (PMID 30580161)
- [Atrazine co-treated with Bucladesine] results in increased expression of CYP11A1 mRNA (PMID 23200735)
- [Atrazine co-treated with Colforsin] results in increased expression of CYP11A1 mRNA (PMID 25253736)
- Atrazine inhibits the reaction [Bucladesine results in increased expression of CYP11A1 mRNA] (PMID 21693180)
- Atrazine inhibits the reaction [Chorionic Gonadotropin results in increased expression of CYP11A1 mRNA] (PMID 26923738)
- Atrazine promotes the reaction [FSHB protein results in increased expression of CYP11A1 mRNA] (PMID 25253736)
- FSHB protein promotes the reaction [Atrazine results in increased expression of CYP11A1 mRNA] (PMID 22372587)
- kolaviron inhibits the reaction [Atrazine affects the expression of CYP11A1 mRNA] (PMID 22674924)
- Quercetin inhibits the reaction [[Atrazine co-treated with Bucladesine] results in increased expression of CYP11A1 mRNA] (PMID 23200735)
- Quercetin inhibits the reaction [Atrazine results in increased expression of CYP11A1 mRNA] (PMID 22372587, 23200735)
- Quercetin inhibits the reaction [FSHB protein promotes the reaction [Atrazine results in increased expression of CYP11A1 mRNA]] (PMID 22372587)
- U 0126 inhibits the reaction [Atrazine promotes the reaction [FSHB protein results in increased expression of CYP11A1 mRNA]] (PMID 25253736)
- Wortmannin inhibits the reaction [Atrazine promotes the reaction [FSHB protein results in increased expression of CYP11A1 mRNA]] (PMID 25253736)
- [Atrazine co-treated with Bucladesine] results in increased expression of CYP17A1 mRNA (PMID 23200735)
- Carnitine inhibits the reaction [Atrazine results in decreased expression of CYP17A1 mRNA] (PMID 29710542)
- Quercetin inhibits the reaction [[Atrazine co-treated with Bucladesine] results in increased expression of CYP17A1 mRNA] (PMID 23200735)
- Quercetin inhibits the reaction [Atrazine results in decreased expression of CYP17A1 mRNA] (PMID 29710542)
- Quercetin inhibits the reaction [Atrazine results in increased expression of CYP17A1 mRNA] (PMID 23200735)
- Atrazine inhibits the reaction [Chorionic Gonadotropin results in increased expression of CYP19A1 mRNA] (PMID 26923738)
- Atrazine inhibits the reaction [FSHB protein results in increased expression of CYP19A1 mRNA] (PMID 23583632)
- Atrazine promotes the reaction [8-Bromo Cyclic Adenosine Monophosphate results in increased activity of CYP19A1 protein] (PMID 22120136)
- Atrazine promotes the reaction [8-Bromo Cyclic Adenosine Monophosphate results in increased expression of CYP19A1 mRNA] (PMID 23583632)
- Atrazine promotes the reaction [FSHB protein results in increased activity of CYP19A1 protein] (PMID 22120136)
- U 0126 inhibits the reaction [Atrazine inhibits the reaction [FSHB protein results in increased expression of CYP19A1 mRNA]] (PMID 23583632)
- CYP1A1 protein results in increased metabolism of Atrazine (PMID 12582499)
- Atrazine inhibits the reaction [Chorionic Gonadotropin results in decreased expression of CYP1B1 mRNA] (PMID 26923738)
- Colforsin inhibits the reaction [Atrazine results in decreased expression of DBH protein] (PMID 14550852)
- Dexamethasone inhibits the reaction [Atrazine results in decreased expression of DBH protein] (PMID 14550852)
- Atrazine inhibits the reaction [Bucladesine results in increased expression of ESR1 mRNA] (PMID 21693180)
- Atrazine inhibits the reaction [Estradiol binds to ESR1 protein] (PMID 15056801)
- Quercetin promotes the reaction [Atrazine results in increased expression of ESR1 mRNA] (PMID 23200735)
- kolaviron inhibits the reaction [Atrazine affects the expression of FOS] (PMID 21726175)
- Atrazine inhibits the reaction [FSHB protein results in increased abundance of Estradiol] (PMID 23583632)
- Atrazine inhibits the reaction [FSHB protein results in increased expression of LHCGR mRNA] (PMID 23583632)
- Atrazine promotes the reaction [FSHB protein results in increased expression of STAR mRNA] (PMID 25253736)
- FSHB protein promotes the reaction [Atrazine results in increased expression of STAR mRNA] (PMID 22372587)
- Quercetin inhibits the reaction [FSHB protein promotes the reaction [Atrazine results in increased expression of STAR mRNA]] (PMID 22372587)
- U 0126 inhibits the reaction [Atrazine inhibits the reaction [FSHB protein results in increased abundance of Estradiol]] (PMID 23583632)
- U 0126 inhibits the reaction [Atrazine inhibits the reaction [FSHB protein results in increased expression of LHCGR mRNA]] (PMID 23583632)
- U 0126 inhibits the reaction [Atrazine promotes the reaction [FSHB protein results in increased expression of STAR mRNA]] (PMID 25253736)
- Wortmannin inhibits the reaction [Atrazine promotes the reaction [FSHB protein results in increased expression of STAR mRNA]] (PMID 25253736)
- Vitamin E inhibits the reaction [Atrazine results in decreased activity of G6PD protein] (PMID 20136348)
- Quercetin inhibits the reaction [Atrazine results in increased expression of GATA4 mRNA] (PMID 22372587)
- Carnitine inhibits the reaction [Atrazine results in increased expression of GFAP protein] (PMID 36282381)
- [Atrazine binds to GHRHR protein] which results in decreased expression of GH1 mRNA (PMID 20529762)
- GNRH1 protein inhibits the reaction [Atrazine results in decreased secretion of LHB protein] (PMID 10696778)
- Carnitine inhibits the reaction [Atrazine results in increased activity of GPT protein] (PMID 36282381)
- Quercetin inhibits the reaction [Atrazine results in increased expression of GPX1 mRNA] (PMID 23070809, 23132811)
- Quercetin inhibits the reaction [Atrazine results in increased expression of GSR mRNA] (PMID 23070809, 23132811)
- Quercetin inhibits the reaction [Atrazine results in increased expression of GSTP1 mRNA] (PMID 23070809)
- Quercetin inhibits the reaction [Atrazine results in increased expression of GSTP2 mRNA] (PMID 23132811)
- Curcumin inhibits the reaction [Atrazine results in increased activity of HMOX1 protein] (PMID 24863870)
- Lycopene promotes the reaction [Atrazine results in increased expression of HMOX1 mRNA] (PMID 27102619)
- [Atrazine co-treated with Bucladesine] results in increased expression of INHA mRNA (PMID 23200735)
- Atrazine inhibits the reaction [Bucladesine results in decreased expression of INHA mRNA] (PMID 21693180)
- Quercetin inhibits the reaction [[Atrazine co-treated with Bucladesine] results in increased expression of INHA mRNA] (PMID 23200735)
- Quercetin inhibits the reaction [Atrazine results in increased expression of INHA mRNA] (PMID 23200735)
- [Atrazine co-treated with Bucladesine] results in increased expression of INSL3 mRNA (PMID 23200735)
- Atrazine inhibits the reaction [Bucladesine results in increased expression of INSL3 mRNA] (PMID 21693180)
- Quercetin inhibits the reaction [[Atrazine co-treated with Bucladesine] results in increased expression of INSL3 mRNA] (PMID 23200735)
- Quercetin inhibits the reaction [Atrazine results in increased expression of INSL3 mRNA] (PMID 23200735)
- kolaviron inhibits the reaction [Atrazine affects the expression of JUN] (PMID 21726175)
- Quercetin inhibits the reaction [Atrazine results in decreased expression of KITLG mRNA] (PMID 22372587)
- Atrazine inhibits the reaction [[estradiol 3-benzoate co-treated with Progesterone] results in increased secretion of LHB protein] (PMID 15056801)
- Atrazine inhibits the reaction [estradiol 3-benzoate results in increased secretion of LHB protein] (PMID 10696778)
- [Atrazine co-treated with Bucladesine] results in increased expression of LHCGR mRNA (PMID 23200735)
- Atrazine inhibits the reaction [Chorionic Gonadotropin results in increased expression of LHCGR mRNA] (PMID 26923738)
- Atrazine promotes the reaction [8-Bromo Cyclic Adenosine Monophosphate results in increased expression of LHCGR mRNA] (PMID 23583632)
- Quercetin inhibits the reaction [[Atrazine co-treated with Bucladesine] results in increased expression of LHCGR mRNA] (PMID 23200735)
- Quercetin inhibits the reaction [Atrazine results in increased expression of LHCGR mRNA] (PMID 23200735)
- Lycopene promotes the reaction [Atrazine results in increased expression of NFE2L2 mRNA] (PMID 27102619)
- Lycopene inhibits the reaction [Atrazine results in increased expression of NFKB1 mRNA] (PMID 27102619)
- Quercetin inhibits the reaction [Atrazine results in increased expression of NFKB1 mRNA] (PMID 22372587, 23070809)
- Atrazine inhibits the reaction [Progesterone binds to PGR protein] (PMID 8812239)
- Lycopene inhibits the reaction [Atrazine results in increased secretion of POMC protein modified form] (PMID 27102619)
- Atrazine inhibits the reaction [estradiol 3-benzoate results in increased secretion of PRL protein] (PMID 10696778)
- [Atrazine results in increased abundance of Cyclic AMP] which results in increased secretion of PRL protein (PMID 23022511)
- kolaviron inhibits the reaction [Atrazine affects the expression of PTGS2] (PMID 21726175)
- Quercetin inhibits the reaction [Atrazine results in increased expression of PTGS2 mRNA] (PMID 22372587)
- Quercetin inhibits the reaction [Atrazine results in increased expression of RELA protein] (PMID 23070809)
- Atrazine inhibits the reaction [Dihydrotestosterone binds to SHBG protein] (PMID 9171990)
- Quercetin inhibits the reaction [Atrazine results in increased expression of SHBG mRNA] (PMID 22372587)
- Quercetin inhibits the reaction [Atrazine results in decreased expression of SOD1 mRNA] (PMID 23070809)
- Quercetin inhibits the reaction [Atrazine results in increased expression of SOD1 mRNA] (PMID 23132811)
- Quercetin inhibits the reaction [Atrazine results in decreased expression of SOD2 mRNA] (PMID 23070809)
- [Atrazine co-treated with Bucladesine] results in increased expression of STAR mRNA (PMID 23200735)
- [Atrazine co-treated with Colforsin] results in increased expression of STAR mRNA (PMID 25253736)
- Atrazine inhibits the reaction [Bucladesine results in increased expression of STAR mRNA] (PMID 21693180)
- kolaviron inhibits the reaction [Atrazine affects the expression of STAR mRNA] (PMID 22674924)
- Quercetin inhibits the reaction [[Atrazine co-treated with Bucladesine] results in increased expression of STAR mRNA] (PMID 23200735)
- Quercetin inhibits the reaction [Atrazine results in increased expression of STAR mRNA] (PMID 22372587, 23200735)
- kolaviron inhibits the reaction [Atrazine affects the expression of TP53] (PMID 21726175)

Effects on cell and tissue processes:
- [Atrazine co-treated with Colforsin] results in increased activation of protein kinase B activity, in Granulosa Cells, Cells, Cultured (PMID 25253736)
- Atrazine promotes the reaction [FSHB protein results in increased activation of protein kinase B activity], in Granulosa Cells, Cells, Cultured (PMID 25253736)
- [1,2-bis(2-aminophenoxy)ethane N,N,N',N'-tetraacetic acid acetoxymethyl ester co-treated with Egtazic Acid] inhibits the reaction [Atrazine promotes the reaction [CGA protein results in increased androgen biosynthetic process]], in Leydig Cells, Cells, Cultured (PMID 27554787)
- Acetylcysteine inhibits the reaction [Atrazine promotes the reaction [CGA protein results in increased androgen biosynthetic process]], in Leydig Cells, Cells, Cultured (PMID 27554787)
- Atrazine promotes the reaction [CGA protein results in increased androgen biosynthetic process], in Leydig Cells, Cells, Cultured (PMID 27554787)
- bisindolylmaleimide I inhibits the reaction [Atrazine promotes the reaction [CGA protein results in increased androgen biosynthetic process]], in Leydig Cells, Cells, Cultured (PMID 27554787)
- [Cholesterol co-treated with Atrazine] promotes the reaction [CGA protein results in increased androgen biosynthetic process], in Leydig Cells, Cells, Cultured (PMID 27554787)
- RTKI cpd inhibits the reaction [Atrazine promotes the reaction [CGA protein results in increased androgen biosynthetic process]], in Leydig Cells, Cells, Cultured (PMID 27554787)
- U 0126 inhibits the reaction [Atrazine promotes the reaction [CGA protein results in increased androgen biosynthetic process]], in Leydig Cells, Cells, Cultured (PMID 27554787)
- Atrazine results in increased apoptotic chromosome condensation, in Mesencephalon, Neurons (PMID 30084861)
- Atrazine results in increased apoptotic chromosome condensation, in Substantia Nigra (PMID 30084861)
- Atrazine results in increased apoptotic chromosome condensation, in Cerebral Cortex (PMID 34994930)
- Atrazine results in increased apoptotic chromosome condensation, in Substantia Nigra, Neurons (PMID 34624533)
- Atrazine results in increased apoptotic process, in Corpus Striatum, Dopaminergic Neurons (PMID 26075868)
- Atrazine results in increased apoptotic process, in Hippocampus, Cell Line, Transformed (PMID 34663174)
- Atrazine results in increased autophagosome assembly, in Substantia Nigra (PMID 30084861)
- Atrazine results in increased autophagy, in Corpus Striatum, Dopaminergic Neurons, Mitochondria (PMID 26075868)
- Atrazine results in increased autophagy, in PC12 Cells (PMID 30084861)
- Atrazine results in increased autophagy of mitochondrion, in Substantia Nigra, Mitochondria (PMID 30084861)
- Atrazine results in decreased cAMP biosynthetic process, in Hippocampus (PMID 30065202)
- [CGA protein affects the susceptibility to Atrazine] which results in increased cAMP biosynthetic process, in Leydig Cells, Cells, Cultured (PMID 27554787)
- Atrazine results in decreased cardiolipin biosynthetic process, in Brain, Mitochondria (PMID 36181348)
- Atrazine results in decreased cell population proliferation, in Leydig Cells, Cells, Cultured (PMID 23070809)
- Atrazine results in decreased cell population proliferation, in Sertoli Cells, Cells, Cultured (PMID 22372587)
- Atrazine results in increased cell population proliferation, in Mesencephalon, Microglia (PMID 34624533)
- Quercetin inhibits the reaction [Atrazine results in decreased cell population proliferation], in Sertoli Cells, Cells, Cultured (PMID 22372587)
- Atrazine results in decreased cellular metabolic process, in PC12 Cells (PMID 30084861)
- Atrazine results in decreased cellular metabolic process, in Hippocampus, Cell Line, Transformed (PMID 34663174)
- Atrazine results in increased cellular response to DNA damage stimulus, in Serum (PMID 24863870)
- Atrazine results in increased cellular response to DNA damage stimulus, in Testis (PMID 29710542)
- Carnitine inhibits the reaction [Atrazine results in increased cellular response to DNA damage stimulus], in Testis (PMID 29710542)
- Curcumin inhibits the reaction [Atrazine results in increased cellular response to DNA damage stimulus], in Serum (PMID 24863870)
- Quercetin inhibits the reaction [Atrazine results in increased cellular response to DNA damage stimulus], in Testis (PMID 29710542)
- Atrazine affects cholesterol metabolic process, in Serum (PMID 34600026)
- [Atrazine affects cholesterol metabolic process] which results in increased abundance of Cholesterol, in Serum (PMID 34600026)
- [Atrazine affects cholesterol metabolic process] which results in increased abundance of Cholesterol, HDL, in Serum (PMID 34600026)
- [Atrazine affects cholesterol metabolic process] which results in increased abundance of Cholesterol, LDL, in Serum (PMID 34600026)
- Atrazine results in increased collagen fibril organization, in Liver (PMID 36282381)
- Carnitine inhibits the reaction [Atrazine results in increased collagen fibril organization], in Liver (PMID 36282381)
- Atrazine affects creatinine metabolic process, in Serum (PMID 34600026)
- [Atrazine affects creatinine metabolic process] which results in increased abundance of Creatinine, in Serum (PMID 34600026)
- Atrazine results in increased detection of oxidative stress, in Cerebrum (PMID 34994930)
- Atrazine results in increased detection of oxidative stress, in Serum (PMID 36282381)
- Atrazine results in increased detection of oxidative stress, in Hippocampus (PMID 34994930)
- Atrazine results in increased detection of oxidative stress, in Salivary Glands (PMID 34994930)
- Atrazine results in increased detection of oxidative stress, in Mesencephalon (PMID 34624533)
- Atrazine results in increased detection of oxidative stress, in Erythrocytes (PMID 20136348)
- [Atrazine results in increased detection of oxidative stress] which results in increased abundance of Malondialdehyde, in Cerebrum (PMID 34994930)
- [Atrazine results in increased detection of oxidative stress] which results in increased abundance of Malondialdehyde, in Serum (PMID 36282381)
- [Atrazine results in increased detection of oxidative stress] which results in increased abundance of Malondialdehyde, in Hippocampus (PMID 34994930)
- [Atrazine results in increased detection of oxidative stress] which results in increased abundance of Malondialdehyde, in Salivary Glands (PMID 34994930)
